Mongolian medicine in treating type 2 diabetes mellitus combined with nonalcoholic fatty liver disease via FXR/LXR-mediated P2X7R/NLRP3/NFKB pathway activation
Mongolian medicine in treating type 2 diabetes mellitus combined with nonalcoholic fatty liver disease via FXR/LXR-mediated P2X7R/NLRP3/NF-κB pathway activation. Shuyin Bao, et al. Chin Herb Med. 2022 Jul;14(3):367-375. PMC9476729, F2

Effect and mechanism of IR in T2DM-NAFLD.

Possible Homo sapiens genes, matched automatically to the figure's text: TG, INS, PPARA
